MNXR139886: chlortetracycline,NADPH:oxygen oxidoreductase (11a-hydroxylating)

Reaction: 11a-hydroxychlorotetracycline + NADP(+) + H2O = 2 H(+) + 7-chlorotetracycline + O2 + NADPH
Mass and charge balanced.
EC numbers: 1.14.13.231 (tetracycline 11a-monooxygenase)

The same reaction in each source database:
- KEGG R11526 (chlortetracycline,NADPH:oxygen oxidoreductase (11a-hydroxylating)): Chlortetracycline + NADPH + H+ + Oxygen <=> 11a-Hydroxy-7-chlortetracycline + NADP+ + H2O
